EC 1.13.12.22: deoxynogalonate monooxygenase

Other names: 12-deoxynogalonic acid monooxygenase; 12-deoxynogalonic acid oxidoreductase; deoxynogalonate oxidase
Class: Oxidoreductases (EC 1.-.-.-) > Acting on single donors with incorporation of molecular oxygen (oxygenases). The oxygen incorporated need not be derived from O2 (EC 1.13.-.-) > With incorporation of one atom of oxygen (internal monooxygenases or internal mixed function oxidases) (EC 1.13.12.-)
Reaction catalysed:
- deoxynogalonate + O2 = nogalonate + H2O + H(+)
Rhea reactions: deoxynogalonate + O2 = nogalonate + H2O + H(+) (RHEA:45056)
Comments:
- The enzyme, characterized from the bacterium Streptomyces nogalater, is involved in the biosynthesis of the aromatic polyketide nogalamycin.
Pathways recorded on its proteins:
- Antibiotic biosynthesis (1)

Swiss-Prot proteins (1 in 1 organisms):
- Streptomyces nogalater: snoaB (O54259)
